Relations of Homo sapiens RANBP6 in Comparative Toxicogenomics Database, through Pathway Commons

RANBP6 is affected by 1-nitropyrene [PMID 19041380]; 2,2',4,4'-Tetrabromodiphenyl ether [PMID 31675489]; 2,3,7,8-tetrachlorodibenzodioxine [PMID 22574217]; 2,4,6-tribromophenol [PMID 31675489]; 3,3',5,5'-tetrabromobisphenol A [PMID 31675489]; Arsenic [PMID 18414638]; Bisphenol B [PMID 34186270]; Lactic Acid [PMID 30851411]; atrazine [PMID 22378314]; avobenzone [PMID 31016361]; bisphenol A [PMID 31675489]; bisphenol F [PMID 34186270]; dicrotophos [PMID 28302478]; ivermectin [PMID 32959892]; methylisothiazolinone [PMID 31629900]; methylmercury chloride [PMID 28001369]; nickel dichloride [PMID 17312168]; nickel sulfate [PMID 22714537]; paracetamol [PMID 21420995]; pentanal [PMID 26079696]; quercetin [PMID 21632981]; sunitinib [PMID 31533062]; urethane [PMID 28818685]; valproic acid [PMID 29154799].